Organism: Homo sapiens

Regulation collected from pathway and interaction resources:
- AR (Androgen receptor) regulates transcription of [this gene product] [HTRIdb; PMID 20610535]
- FOXP3 (Forkhead box protein P3) regulates transcription of [this gene product] [HTRIdb; PMID 20554955]
- Binding partners, no direction known: IFNGR1 [HINT, HuRI; PMID 33961781]

Intercellular roles and location: cell surface, extracellular, intracellular, plasma membrane, receptor, transmembrane, transporter

Target: SLC9A6
Identifier: Q92581
Protein name: Sodium/hydrogen exchanger 6